MNXR149264: C-14 sterol reductase

Reaction: NADP(+) + 4,4-dimethylzymosterol = 4,4-dimethylcholesta-8,14,24-trienol + NADPH
Not balanced or not checked.
Compounds:
- NADP(+) (MNXM5; chebi:58349), C21H25N7O17P3, charge -3, SMILES NC(=O)C1=CC=C[N+]([C@@H]2O[C@H](COP(=O)([O-])OP(=O)([O-])OC[C@H]3O[C@@H](N4C=NC5=C4N=CN=C5N)[C@H](OP(=O)([O-])[O-])[C@@H]3O)[C@@H](O)[C@H]2O)=C1
- 4,4-dimethylzymosterol (MNXM728841; seedM:cpd15210)
- 4,4-dimethylcholesta-8,14,24-trienol (MNXM726168; seedM:cpd15209)
- NADPH (MNXM738702; chebi:57783), C21H26N7O17P3, charge -4, SMILES NC(=O)C1=CN([C@@H]2O[C@H](COP(=O)([O-])OP(=O)([O-])OC[C@H]3O[C@@H](N4C=NC5=C4N=CN=C5N)[C@H](OP(=O)([O-])[O-])[C@@H]3O)[C@@H](O)[C@H]2O)C=CC1

The same reaction in each source database:
- ModelSEED rxn09629 (C-14 sterol reductase; ERG24): NADPH + H+ + 4,4-dimethylcholesta-8,14,24-trienol = NADP + 4,4-dimethylzymosterol
